malonly-CoA biosynthesis via biotin-carboxyl carrier protein

Organisms with evidence: Nicotiana tabacum, Pisum sativum, Ricinus communis, Arabidopsis thaliana
Source: PlantCyc 17.0

Reactions in order:
1. a [biotin carboxyl-carrier protein]-L-lysine + biotin + ATP => pyrophosphate + AMP + a [biotin carboxyl-carrier protein]-N6-biotinyl-L-lysine + H+ (EC 6.3.4.15; BIOTINLIG-RXN)
   no enzyme is linked to this step in the database
2. 2 [biotin carboxyl-carrier protein]-N6-biotinyl-L-lysine => a [biotin carboxyl-carrier-protein dimer]-N6-biotinyl-L-lysine (RXN-7101; spontaneous)
3. a [biotin carboxyl-carrier-protein dimer]-N6-biotinyl-L-lysine + hydrogen carbonate + ATP => phosphate + a [carboxyl-carrier protein dimer]-N6-carboxybiotinyl-L-lysine + ADP + H+ (EC 6.3.4.14; BIOTIN-CARBOXYL-RXN)
   enzyme: biotin carboxylase [Arabidopsis thaliana], encoded by AT5G35360. Note: The protein has a pI of 7.23. Its function was confirmed by direct assey. The enzyme activity has an absolute requirement of Mg2+. The maximum activity was achieved with the molar ratio of Mg2+ to ATP being 1. However excessive Mg2+ concentration inhibits the enzyme activity. The Km values for biotin and bicarbonate are 2.3 and 84 mM, respectively. The pH optimum is between 8.3 and 8.9.
   follows step 4
4. acetyl-CoA + a [carboxyl-carrier protein dimer]-N6-carboxybiotinyl-L-lysine => malonyl-CoA + a [biotin carboxyl-carrier-protein dimer]-N6-biotinyl-L-lysine (EC 2.1.3.15; RXN0-5055)
   no enzyme is linked to this step in the database

Genes (1): AT5G35360

Identifier: PWY0-1264
Pathway class: Generation of Precursor Metabolites and Energy
Expected taxonomic range: Viridiplantae; Bacteria
References: PMID 8366018, 2896195, 15749055

Summary:
General Background Biotin-dependent carboxylases constitute a group of enzymes with many common features in structure and mechanism. These enzymes have been identified in prokaryotic and eukaryotic organisms. Some members of this family include acetyl-CoA carboxylase, propionyl-CoA carboxylase, pyruvate decarboxylase and the Propionibacterium freudenreichii transcarboxylase [PMID 8366018]. These enzymes are involved in various metabolic reactions such as lipogenesis, gluconeogenesis, and amino acid metabolism. Another group of bioin-dependent enzymes are the decarboxylases mediating sodium transport [PMID 2896195] (for an example, see biotin-dependent malonate decarboxylase from Malonomonas rubra). The different biotin-dependent enzymes have different architectures in different organisms. For example, eukaryotic acetyl-CoA carboxylases contain three functional modules in one large polypeptide (biotin carboxylase/biotin-carboxyl-carrier protein/carboxyltransferase), eukaryotic propionyl-CoA-carboxylases and bifunctional acetyl/propionyl-CoA carboxylases of Mycobacteria are composed of a coupled biotin carboxylase/biotin-carboxyl-carrier protein polypeptide and separate carboxyltransferase proteins, while all the subunits of Escherichia coli acetyl-CoA carboxylase exist as single proteins [PMID 8102604, 7909542, 8772169]. About This Pathway The enzyme acetyl-CoA carboxylase is one of the key enzymes in the biosynthesis of fatty acids (see superpathway of fatty acid biosynthesis initiation (E. coli)). The Escherichia coli K-12 enzyme complex is composed of two catalytic units and one carrier protein, encoded by four different genes. The catalytic units are biotin carboxylase (BC), a homodimer encoded by the accC gene, and acetyl-CoA carboxylase (ACCT), an α2β2 tetramer, encoded by the accA and accD genes. The carrier protein is the biotin carboxyl carrier protein (BCCP), a homodimer encoded by the accB gene. The BCCP monomer is biotinylated by the enzyme biotin-[acetyl-CoA-carboxylase] ligase. Following dimerization of the biotinylated monomers, biotin carboxylase (BC) catalyzes the addition of CO2 to the carrier protein dimer, forming a carboxylated-biotinylated [BCCP dimer] (carboxy-BCCP). a carboxylated-biotinylated [BCCP dimer] in turn is the substrate for ACCT, which transfers the carboxy group to acetyl-CoA, resulting in the formation of malonyl-CoA and the regeneration of biotin carboxyl carrier protein (dimer). Both biotinylation and carboxylation of the carrier protein require ATP, while the last step, transfer of the carboxy group to acetyl-CoA, does not [PMID 15749055]. The pathway has been summarized by the EC reaction 6.4.1.2, as follows: ATP + acetyl-CoA + hydrogencarbonate → malonyl-CoA + ADP + phosphate + H+
